Curated chemical-gene interactions, Comparative Toxicogenomics Database (part 7 of 20)
Organism: Mus musculus

- PPARA protein promotes the reaction [the compound results in increased expression of DECR1 mRNA] (PMID 19850644)
- PPARA protein promotes the reaction [the compound results in increased expression of DECR2 mRNA] (PMID 19850644)
- PPARA protein promotes the reaction [the compound results in increased expression of DEFB35 mRNA] (PMID 19850644)
- the compound results in increased methylation of and results in decreased expression of DENND4C mRNA (PMID 34120004)
- the compound inhibits the reaction [[Streptozocin co-treated with Dietary Fats] results in increased expression of DERL3 mRNA] (PMID 33484791)
- [Tetrachlorodibenzodioxin co-treated with bisphenol A co-treated with 2,4,5,2',4',5'-hexachlorobiphenyl co-treated with the compound] inhibits the reaction [Dietary Fats results in increased expression of DGAT2 mRNA] (PMID 23756648)
- [diethyl phthalate co-treated with the compound co-treated with diisononyl phthalate co-treated with Dibutyl Phthalate co-treated with diisobutyl phthalate co-treated with butylbenzyl phthalate] affects the expression of DGKB mRNA (PMID 39150890)
- [diethyl phthalate co-treated with the compound co-treated with diisononyl phthalate co-treated with Dibutyl Phthalate co-treated with diisobutyl phthalate co-treated with butylbenzyl phthalate] affects the expression of DGLUCY mRNA (PMID 39150890)
- [Tetrachlorodibenzodioxin co-treated with 2,4,5,2',4',5'-hexachlorobiphenyl co-treated with the compound co-treated with bisphenol A] results in decreased expression of DHCR7 mRNA (PMID 28433925)
- PPARA protein promotes the reaction [the compound results in increased expression of DHFR mRNA] (PMID 19850644)
- [diethyl phthalate co-treated with the compound co-treated with diisononyl phthalate co-treated with Dibutyl Phthalate co-treated with diisobutyl phthalate co-treated with butylbenzyl phthalate] affects the expression of DHRS3 mRNA (PMID 39150890)
- PPARA protein promotes the reaction [the compound results in increased expression of DHRS4 mRNA] (PMID 19850644)
- the compound results in decreased methylation of and results in decreased expression of DHTKD1 mRNA (PMID 34120004)
- [Dibutyl Phthalate co-treated with the compound co-treated with butylbenzyl phthalate] affects the expression of DHX8 protein (PMID 38995844)
- [the compound co-treated with Dibutyl Phthalate co-treated with butylbenzyl phthalate co-treated with 4-nonylphenol co-treated with 4-tert-octylphenol] results in increased expression of DIABLO mRNA (PMID 30698749)
- [the compound co-treated with Dibutyl Phthalate co-treated with butylbenzyl phthalate co-treated with nonylphenol co-treated with octylphenol] results in increased expression of DICER1 mRNA (PMID 33086190)
- [Streptozocin co-treated with Dietary Fats co-treated with the compound] results in decreased expression of DIO3 mRNA (PMID 33484791)
- [diethyl phthalate co-treated with the compound co-treated with diisononyl phthalate co-treated with Dibutyl Phthalate co-treated with diisobutyl phthalate co-treated with butylbenzyl phthalate] affects the expression of DKK2 mRNA (PMID 39150890)
- MIR93 inhibits the reaction [the compound results in decreased expression of DLG4 protein] (PMID 37302538)
- [Streptozocin co-treated with Dietary Fats co-treated with the compound] results in increased expression of DNAH5 mRNA (PMID 33484791)
- [diethyl phthalate co-treated with the compound co-treated with diisononyl phthalate co-treated with Dibutyl Phthalate co-treated with diisobutyl phthalate co-treated with butylbenzyl phthalate] affects the expression of DNER mRNA (PMID 39150890)
- Acetylcysteine inhibits the reaction [the compound affects the localization of DNM1L protein] (PMID 31408635)
- Acetylcysteine inhibits the reaction [the compound results in increased expression of and affects the phosphorylation of DNM1L protein] (PMID 31408635)
- the compound results in increased expression of and affects the phosphorylation of DNM1L protein (PMID 31408635)
- Lycopene inhibits the reaction [the compound results in increased expression of DNM1L mRNA] (PMID 33908429)
- PRDX5 protein inhibits the reaction [the compound affects the localization of DNM1L protein] (PMID 31408635)
- PRDX5 protein inhibits the reaction [the compound results in increased expression of and affects the phosphorylation of DNM1L protein] (PMID 31408635)
- PPARA protein promotes the reaction [the compound results in increased expression of DOCK6 mRNA] (PMID 19850644)
- PPARA protein inhibits the reaction [the compound results in decreased expression of DPM3 mRNA] (PMID 19850644)
- PPARA protein promotes the reaction [the compound results in increased expression of DPY30 mRNA] (PMID 19850644)
- [diethyl phthalate co-treated with the compound co-treated with diisononyl phthalate co-treated with Dibutyl Phthalate co-treated with diisobutyl phthalate co-treated with butylbenzyl phthalate] affects the expression of DPYSL3 mRNA (PMID 39150890)
- [diethyl phthalate co-treated with the compound co-treated with diisononyl phthalate co-treated with Dibutyl Phthalate co-treated with diisobutyl phthalate co-treated with butylbenzyl phthalate] affects the expression of DRD4 mRNA (PMID 39150890)
- [the compound co-treated with Dibutyl Phthalate co-treated with butylbenzyl phthalate co-treated with 4-nonylphenol co-treated with 4-tert-octylphenol] results in increased expression of DROSHA mRNA (PMID 28611354)
- [the compound co-treated with Dibutyl Phthalate co-treated with butylbenzyl phthalate co-treated with nonylphenol co-treated with octylphenol] results in increased expression of DROSHA mRNA (PMID 33086190)
- [the compound co-treated with Dibutyl Phthalate co-treated with butylbenzyl phthalate co-treated with nonylphenol co-treated with octylphenol] results in increased expression of DROSHA protein (PMID 33086190)
- [diethyl phthalate co-treated with the compound co-treated with diisononyl phthalate co-treated with Dibutyl Phthalate co-treated with diisobutyl phthalate co-treated with butylbenzyl phthalate] affects the expression of DUSP4 mRNA (PMID 39150890)
- PPARA protein promotes the reaction [the compound results in increased expression of DYNLL1 mRNA] (PMID 19850644)
- PPARA protein promotes the reaction [the compound results in increased expression of E2F3 mRNA] (PMID 19850644)
- PPARA protein promotes the reaction [the compound results in increased expression of EAF1 mRNA] (PMID 19850644)
- [Tetrachlorodibenzodioxin co-treated with 2,4,5,2',4',5'-hexachlorobiphenyl co-treated with the compound co-treated with bisphenol A] results in decreased expression of EBP mRNA (PMID 28433925)
- PPARA protein promotes the reaction [the compound results in increased expression of ECH1 mRNA] (PMID 19850644)
- PPARA protein promotes the reaction [the compound results in increased expression of ECI1 mRNA] (PMID 19850644)
- [Tetrachlorodibenzodioxin co-treated with 2,4,5,2',4',5'-hexachlorobiphenyl co-treated with the compound co-treated with bisphenol A] results in increased expression of ECI2 mRNA (PMID 28433925)
- [Tetrachlorodibenzodioxin co-treated with 2,4,5,2',4',5'-hexachlorobiphenyl co-treated with the compound co-treated with bisphenol A] results in increased expression of ECI3 mRNA (PMID 28433925)
- the compound inhibits the reaction [[Streptozocin co-treated with Dietary Fats] results in decreased expression of EDARADD mRNA] (PMID 33484791)
- PPARA protein promotes the reaction [the compound results in increased expression of EEIG1 mRNA] (PMID 19850644)
- PPARA protein inhibits the reaction [the compound results in increased expression of EFNA1 mRNA] (PMID 19850644)
- [Streptozocin co-treated with Dietary Fats co-treated with the compound] results in decreased expression of EFNA3 mRNA (PMID 33484791)
- [Streptozocin co-treated with the compound] results in decreased expression of EGF mRNA (PMID 31606821)
- the compound results in increased expression of and affects the localization of EGFR protein (PMID 39515621)
- XAV939 inhibits the reaction [the compound results in increased expression of and affects the localization of EGFR protein] (PMID 39515621)
- XAV939 inhibits the reaction [the compound results in increased expression of EGFR mRNA] (PMID 39515621)
- [diethyl phthalate co-treated with the compound co-treated with diisononyl phthalate co-treated with Dibutyl Phthalate co-treated with diisobutyl phthalate co-treated with butylbenzyl phthalate] affects the expression of EGR1 mRNA (PMID 39150890)
- PPARA protein promotes the reaction [the compound results in decreased expression of EGR1 mRNA] (PMID 19850644)
- PPARA protein promotes the reaction [the compound results in decreased expression of EHD3 mRNA] (PMID 19850644)
- PPARA protein promotes the reaction [the compound results in increased expression of EHHADH mRNA] (PMID 19850644)
- [the compound co-treated with Dibutyl Phthalate co-treated with butylbenzyl phthalate co-treated with 4-nonylphenol co-treated with 4-tert-octylphenol] results in increased expression of EIF4E mRNA (PMID 30698749)
- PPARA protein promotes the reaction [the compound results in decreased expression of EIF4EBP3 mRNA] (PMID 19850644)
- [diethyl phthalate co-treated with the compound co-treated with diisononyl phthalate co-treated with Dibutyl Phthalate co-treated with diisobutyl phthalate co-treated with butylbenzyl phthalate] affects the expression of ELAVL2 mRNA (PMID 39150890)
- PPARA protein inhibits the reaction [the compound results in increased expression of ELOVL3 mRNA] (PMID 19850644)
- PPARA protein promotes the reaction [the compound results in increased expression of ELOVL5 mRNA] (PMID 19850644)
- [diethyl phthalate co-treated with the compound co-treated with diisononyl phthalate co-treated with Dibutyl Phthalate co-treated with diisobutyl phthalate co-treated with butylbenzyl phthalate] affects the expression of EMB mRNA (PMID 39150890)
- [diethyl phthalate co-treated with the compound co-treated with diisononyl phthalate co-treated with Dibutyl Phthalate co-treated with diisobutyl phthalate co-treated with butylbenzyl phthalate] affects the expression of EMP2 mRNA (PMID 39150890)
- [diethyl phthalate co-treated with the compound co-treated with diisononyl phthalate co-treated with Dibutyl Phthalate co-treated with diisobutyl phthalate co-treated with butylbenzyl phthalate] affects the expression of ENC1 mRNA (PMID 39150890)
- the compound inhibits the reaction [[Streptozocin co-treated with Dietary Fats] results in decreased expression of ENO2 mRNA] (PMID 33484791)
- [Streptozocin co-treated with the compound] results in increased expression of ENO2 mRNA (PMID 31606821)
- [diethyl phthalate co-treated with the compound co-treated with diisononyl phthalate co-treated with Dibutyl Phthalate co-treated with diisobutyl phthalate co-treated with butylbenzyl phthalate] results in increased expression of EPAS1 mRNA (PMID 40323316)
- [diethyl phthalate co-treated with the compound co-treated with diisononyl phthalate co-treated with Dibutyl Phthalate co-treated with diisobutyl phthalate co-treated with butylbenzyl phthalate] affects the expression of EPHA4 mRNA (PMID 39150890)
- [Tetrachlorodibenzodioxin co-treated with 2,4,5,2',4',5'-hexachlorobiphenyl co-treated with the compound co-treated with bisphenol A] results in increased expression of EPHX1 mRNA (PMID 28433925)
- PPARA protein promotes the reaction [the compound results in increased expression of EPHX2 mRNA] (PMID 19850644)
- [Tetrachlorodibenzodioxin co-treated with 2,4,5,2',4',5'-hexachlorobiphenyl co-treated with the compound co-treated with bisphenol A] results in increased expression of EPHX2 mRNA (PMID 28433925)
- PPARA protein promotes the reaction [the compound results in decreased expression of EPPK1 mRNA] (PMID 19850644)
- NRG1 protein inhibits the reaction [the compound results in decreased expression of ERBB2 mRNA] (PMID 35716406)
- NRG1 protein inhibits the reaction [the compound results in decreased phosphorylation of ERBB2 protein] (PMID 35716406)
- RTKI cpd inhibits the reaction [NRG1 protein inhibits the reaction [the compound results in decreased expression of ERBB2 mRNA]] (PMID 35716406)
- NRG1 protein inhibits the reaction [the compound results in decreased expression of ERBB4 mRNA] (PMID 35716406)
- NRG1 protein inhibits the reaction [the compound results in decreased phosphorylation of ERBB4 protein] (PMID 35716406)
- RTKI cpd inhibits the reaction [NRG1 protein inhibits the reaction [the compound results in decreased expression of ERBB4 mRNA]] (PMID 35716406)
- ERCC6 gene mutant form results in increased susceptibility to the compound (PMID 15340056)
- PPARA protein promotes the reaction [the compound results in increased expression of ERFE mRNA] (PMID 19850644)
- [Streptozocin co-treated with Dietary Fats co-treated with the compound] results in increased expression of ERMAP mRNA (PMID 33484791)
- [diethyl phthalate co-treated with the compound co-treated with diisononyl phthalate co-treated with Dibutyl Phthalate co-treated with diisobutyl phthalate co-treated with butylbenzyl phthalate] affects the expression of ERMP1 mRNA (PMID 39150890)
- [bisphenol A co-treated with the compound co-treated with diethyl phthalate co-treated with diisononyl phthalate co-treated with di-n-octyl phthalate co-treated with Dibutyl Phthalate co-treated with butylbenzyl phthalate co-treated with diisodecyl phthalate] results in increased expression of ERN1 mRNA (PMID 37364641)
- [bisphenol A co-treated with the compound co-treated with diethyl phthalate co-treated with diisononyl phthalate co-treated with di-n-octyl phthalate co-treated with Dibutyl Phthalate co-treated with butylbenzyl phthalate co-treated with diisodecyl phthalate] results in increased expression of ERN1 protein (PMID 37364641)
- the compound promotes the reaction [[Streptozocin co-treated with Dietary Fats] results in decreased expression of ERN2 protein] (PMID 33484791)
- [diethyl phthalate co-treated with the compound co-treated with diisononyl phthalate co-treated with Dibutyl Phthalate co-treated with diisobutyl phthalate co-treated with butylbenzyl phthalate] affects the expression of ERRFI1 mRNA (PMID 39150890)
- [bisphenol A co-treated with the compound co-treated with Dibutyl Phthalate co-treated with butylbenzyl phthalate co-treated with diethyl phthalate co-treated with di-n-octyl phthalate co-treated with diisodecyl phthalate co-treated with diisononyl phthalate] results in increased expression of ESR1 protein (PMID 35739755)
- [bisphenol A co-treated with the compound co-treated with diethyl phthalate co-treated with diisononyl phthalate co-treated with di-n-octyl phthalate co-treated with Dibutyl Phthalate co-treated with butylbenzyl phthalate co-treated with diisodecyl phthalate] results in increased expression of ESR1 protein (PMID 37364641)
- [bisphenol A co-treated with Tetrachlorodibenzodioxin co-treated with 2,4,5,2',4',5'-hexachlorobiphenyl co-treated with the compound] affects the reaction [[Dietary Fats co-treated with Sucrose] affects the expression of ESR1 protein] (PMID 25909471)
- [Dietary Sucrose co-treated with Dietary Fats co-treated with bisphenol A co-treated with the compound co-treated with Tetrachlorodibenzodioxin co-treated with 2,4,5,2',4',5'-hexachlorobiphenyl] affects the expression of ESR1 mRNA (PMID 30722647)
- the compound affects the reaction [[Dexamethasone co-treated with Ascorbic Acid co-treated with beta-glycerophosphoric acid] affects the expression of ESR1 protein] (PMID 28921615)
- [the compound co-treated with Chlorodiphenyl (54% Chlorine)] results in decreased expression of ESR1 mRNA (PMID 23804495)
- [diethyl phthalate co-treated with the compound co-treated with Dibutyl Phthalate co-treated with diisononyl phthalate co-treated with diisobutyl phthalate co-treated with butylbenzyl phthalate] results in decreased expression of ESR1 mRNA (PMID 28013214)
- PPARA gene mutant form inhibits the reaction [the compound results in decreased expression of ESR1] (PMID 24811840)
- [Tetrachlorodibenzodioxin co-treated with 2,4,5,2',4',5'-hexachlorobiphenyl co-treated with the compound co-treated with bisphenol A co-treated with Dietary Fats co-treated with Dietary Sucrose] results in decreased expression of ESR1 mRNA (PMID 32784060)
- [Tetrachlorodibenzodioxin co-treated with 2,4,5,2',4',5'-hexachlorobiphenyl co-treated with the compound co-treated with bisphenol A] results in increased expression of ESR1 mRNA (PMID 29175711)
- [Tetrachlorodibenzodioxin co-treated with bisphenol A co-treated with 2,4,5,2',4',5'-hexachlorobiphenyl co-treated with the compound co-treated with Dietary Fats] results in increased expression of ESR1 mRNA (PMID 23756648)
- [Tetrachlorodibenzodioxin co-treated with bisphenol A co-treated with 2,4,5,2',4',5'-hexachlorobiphenyl co-treated with the compound] inhibits the reaction [Dietary Fats results in increased expression of ESR1 mRNA] (PMID 23756648)
- [Tetrachlorodibenzodioxin co-treated with bisphenol A co-treated with 2,4,5,2',4',5'-hexachlorobiphenyl co-treated with the compound] inhibits the reaction [Dietary Fats results in increased expression of ESR1 protein] (PMID 23756648)
- [bisphenol A co-treated with the compound co-treated with Dibutyl Phthalate co-treated with butylbenzyl phthalate co-treated with diethyl phthalate co-treated with di-n-octyl phthalate co-treated with diisodecyl phthalate co-treated with diisononyl phthalate] results in increased expression of ESR2 protein (PMID 35739755)
- [bisphenol A co-treated with the compound co-treated with diethyl phthalate co-treated with diisononyl phthalate co-treated with di-n-octyl phthalate co-treated with Dibutyl Phthalate co-treated with butylbenzyl phthalate co-treated with diisodecyl phthalate] results in increased expression of ESR2 protein (PMID 37364641)
- [Tetrachlorodibenzodioxin co-treated with 2,4,5,2',4',5'-hexachlorobiphenyl co-treated with the compound co-treated with bisphenol A co-treated with Dietary Fats co-treated with Dietary Sucrose] results in decreased expression of ESR2 mRNA (PMID 32784060)
- [Tetrachlorodibenzodioxin co-treated with 2,4,5,2',4',5'-hexachlorobiphenyl co-treated with the compound co-treated with bisphenol A] results in decreased expression of ESR2 mRNA (PMID 32784060)
- [Tetrachlorodibenzodioxin co-treated with 2,4,5,2',4',5'-hexachlorobiphenyl co-treated with the compound co-treated with bisphenol A] results in increased expression of ESRRA mRNA (PMID 28433925)
- the compound results in increased methylation of and results in increased expression of ESRRB mRNA (PMID 34120004)
- [diethyl phthalate co-treated with the compound co-treated with diisononyl phthalate co-treated with Dibutyl Phthalate co-treated with diisobutyl phthalate co-treated with butylbenzyl phthalate] affects the expression of ESYT1 mRNA (PMID 39150890)
- [diethyl phthalate co-treated with the compound co-treated with diisononyl phthalate co-treated with Dibutyl Phthalate co-treated with diisobutyl phthalate co-treated with butylbenzyl phthalate] affects the expression of ETFDH mRNA (PMID 39150890)
- [diethyl phthalate co-treated with the compound co-treated with diisononyl phthalate co-treated with Dibutyl Phthalate co-treated with diisobutyl phthalate co-treated with butylbenzyl phthalate] affects the expression of ETV5 mRNA (PMID 39150890)
- [diethyl phthalate co-treated with the compound co-treated with diisononyl phthalate co-treated with Dibutyl Phthalate co-treated with diisobutyl phthalate co-treated with butylbenzyl phthalate] affects the expression of EVA1A mRNA (PMID 39150890)
- the compound inhibits the reaction [[Streptozocin co-treated with Dietary Fats] results in decreased expression of EYA2 mRNA] (PMID 33484791)
- [diethyl phthalate co-treated with the compound co-treated with diisononyl phthalate co-treated with Dibutyl Phthalate co-treated with diisobutyl phthalate co-treated with butylbenzyl phthalate] affects the expression of EYA2 mRNA (PMID 39150890)
- PPARA protein promotes the reaction [the compound results in decreased expression of F11 mRNA] (PMID 19850644)
- the compound results in increased expression of and results in increased stability of and results in increased methylation of FAAP20 mRNA (PMID 36423848)
- METTL3 promotes the reaction [the compound results in increased expression of and results in increased stability of and results in increased methylation of FAAP20 mRNA] (PMID 36423848)
- PPARA gene mutant form inhibits the reaction [the compound results in increased expression of FABP1 mRNA] (PMID 20123618)
- [Tetrachlorodibenzodioxin co-treated with 2,4,5,2',4',5'-hexachlorobiphenyl co-treated with the compound co-treated with bisphenol A] results in decreased expression of FABP12 mRNA (PMID 28433925)
- [Dietary Sucrose co-treated with Dietary Fats co-treated with bisphenol A co-treated with the compound co-treated with Tetrachlorodibenzodioxin co-treated with 2,4,5,2',4',5'-hexachlorobiphenyl] results in increased expression of FABP4 mRNA (PMID 30722647)
- the compound promotes the reaction [[INS protein co-treated with Dexamethasone co-treated with 1-Methyl-3-isobutylxanthine] results in increased expression of FABP4 mRNA] (PMID 22197818)
- PPARA protein promotes the reaction [the compound results in increased expression of FABP4 mRNA] (PMID 19850644)
- PPARA protein promotes the reaction [the compound results in increased expression of FABP5 mRNA] (PMID 19850644)
- PPARA protein inhibits the reaction [the compound results in decreased expression of FABP7 mRNA] (PMID 19850644)
- PPARA protein promotes the reaction [the compound results in increased expression of FADS2 mRNA] (PMID 19850644)
- [diethyl phthalate co-treated with the compound co-treated with diisononyl phthalate co-treated with Dibutyl Phthalate co-treated with diisobutyl phthalate co-treated with butylbenzyl phthalate] affects the expression of FAH mRNA (PMID 39150890)
- [Streptozocin co-treated with Dietary Fats co-treated with the compound] results in decreased expression of FAM184A mRNA (PMID 33484791)
- PPARA protein promotes the reaction [the compound results in increased expression of FAM185A mRNA] (PMID 19850644)
- [diethyl phthalate co-treated with the compound co-treated with diisononyl phthalate co-treated with Dibutyl Phthalate co-treated with diisobutyl phthalate co-treated with butylbenzyl phthalate] affects the expression of FAM219A mRNA (PMID 39150890)
- [diethyl phthalate co-treated with the compound co-treated with diisononyl phthalate co-treated with Dibutyl Phthalate co-treated with diisobutyl phthalate co-treated with butylbenzyl phthalate] affects the expression of FAM222A mRNA (PMID 39150890)
- [diethyl phthalate co-treated with the compound co-treated with diisononyl phthalate co-treated with Dibutyl Phthalate co-treated with diisobutyl phthalate co-treated with butylbenzyl phthalate] affects the expression of FAR1 mRNA (PMID 39150890)
- [the compound co-treated with Dietary Fats] results in increased expression of FAS mRNA (PMID 34303773)
- [diethyl phthalate co-treated with Dibutyl Phthalate co-treated with diisobutyl phthalate co-treated with the compound co-treated with butylbenzyl phthalate co-treated with diisononyl phthalate] results in decreased expression of FAS mRNA (PMID 39947446)
- [bisphenol A co-treated with the compound co-treated with Dibutyl Phthalate co-treated with butylbenzyl phthalate co-treated with diethyl phthalate co-treated with di-n-octyl phthalate co-treated with diisodecyl phthalate co-treated with diisononyl phthalate] results in increased expression of FASN mRNA (PMID 35739755)
- [Dietary Fats co-treated with the compound] results in increased expression of FASN mRNA (PMID 38199361)
- [diisononyl phthalate co-treated with the compound] results in increased methylation of FASN gene (PMID 33391822)
- [Ethanol co-treated with the compound] results in increased expression of FASN mRNA (PMID 32325186)
- [Tetrachlorodibenzodioxin co-treated with 2,4,5,2',4',5'-hexachlorobiphenyl co-treated with the compound co-treated with bisphenol A] results in decreased expression of FASN mRNA (PMID 28433925)
- the compound results in increased methylation of and results in decreased expression of FAT3 mRNA (PMID 34120004)
- [Streptozocin co-treated with Dietary Fats co-treated with the compound] results in increased expression of FAXC mRNA (PMID 33484791)
- [diethyl phthalate co-treated with the compound co-treated with diisononyl phthalate co-treated with Dibutyl Phthalate co-treated with diisobutyl phthalate co-treated with butylbenzyl phthalate] affects the expression of FBXL7 mRNA (PMID 39150890)
- [Streptozocin co-treated with the compound] results in increased expression of FBXW10 mRNA (PMID 31606821)
- PPARA protein promotes the reaction [the compound results in decreased expression of FCGR2B mRNA] (PMID 19850644)
- [diethyl phthalate co-treated with the compound co-treated with diisononyl phthalate co-treated with Dibutyl Phthalate co-treated with diisobutyl phthalate co-treated with butylbenzyl phthalate] affects the expression of FCGR3 mRNA (PMID 39150890)
- [Tetrachlorodibenzodioxin co-treated with 2,4,5,2',4',5'-hexachlorobiphenyl co-treated with the compound co-treated with bisphenol A] results in decreased expression of FDFT1 mRNA (PMID 28433925)
- PPARA protein promotes the reaction [the compound results in increased expression of FDPS mRNA] (PMID 19850644)
- [Tetrachlorodibenzodioxin co-treated with 2,4,5,2',4',5'-hexachlorobiphenyl co-treated with the compound co-treated with bisphenol A] results in decreased expression of FDPS mRNA (PMID 28433925)
- [diethyl phthalate co-treated with the compound co-treated with diisononyl phthalate co-treated with Dibutyl Phthalate co-treated with diisobutyl phthalate co-treated with butylbenzyl phthalate] affects the expression of FGF11 mRNA (PMID 39150890)
- the compound promotes the reaction [[Streptozocin co-treated with Dietary Fats co-treated with Dietary Sugars] results in increased expression of FGF17 mRNA] (PMID 32303808)
- [diethyl phthalate co-treated with Dibutyl Phthalate co-treated with diisobutyl phthalate co-treated with the compound co-treated with butylbenzyl phthalate co-treated with diisononyl phthalate] results in increased expression of FGF2 mRNA (PMID 37021957)
- [the compound co-treated with Dietary Fats] results in decreased expression of FGF21 mRNA (PMID 34303773)
- the compound inhibits the reaction [Tetrachlorodibenzodioxin results in increased expression of FGF21 mRNA] (PMID 24769090)
- the compound inhibits the reaction [Tetrachlorodibenzodioxin results in increased expression of FGF21 protein] (PMID 24769090)
- [diethyl phthalate co-treated with the compound co-treated with diisononyl phthalate co-treated with Dibutyl Phthalate co-treated with diisobutyl phthalate co-treated with butylbenzyl phthalate] affects the expression of FGF5 mRNA (PMID 39150890)
- [diethyl phthalate co-treated with the compound co-treated with diisononyl phthalate co-treated with Dibutyl Phthalate co-treated with diisobutyl phthalate co-treated with butylbenzyl phthalate] results in increased expression of FGF9 mRNA (PMID 40323316)
- [diethyl phthalate co-treated with the compound co-treated with diisononyl phthalate co-treated with Dibutyl Phthalate co-treated with diisobutyl phthalate co-treated with butylbenzyl phthalate] affects the expression of FGFR2 mRNA (PMID 39150890)
- [Tetrachlorodibenzodioxin co-treated with 2,4,5,2',4',5'-hexachlorobiphenyl co-treated with the compound co-treated with bisphenol A] results in decreased expression of FGFR4 mRNA (PMID 28433925)
- PPARA protein promotes the reaction [the compound results in increased expression of FGL1 mRNA] (PMID 19850644)
- [diethyl phthalate co-treated with the compound co-treated with diisononyl phthalate co-treated with Dibutyl Phthalate co-treated with diisobutyl phthalate co-treated with butylbenzyl phthalate] affects the expression of FHL2 mRNA (PMID 39150890)
- PDE3A mRNA promotes the reaction [the compound results in decreased expression of FIGLA mRNA] (PMID 33234378)
- PPARA protein promotes the reaction [the compound results in increased expression of FITM1 mRNA] (PMID 19850644)
- PPARA protein promotes the reaction [the compound results in increased expression of FITM2 mRNA] (PMID 19850644)
- [Tetrachlorodibenzodioxin co-treated with 2,4,5,2',4',5'-hexachlorobiphenyl co-treated with the compound co-treated with bisphenol A] results in increased expression of FITM2 mRNA (PMID 28433925)
- [the compound co-treated with Dibutyl Phthalate co-treated with butylbenzyl phthalate co-treated with 4-nonylphenol co-treated with 4-tert-octylphenol] results in decreased expression of FKBP4 mRNA (PMID 30698749)
- [Streptozocin co-treated with Dietary Fats co-treated with the compound] results in increased expression of FLACC1 mRNA (PMID 33484791)
- [diethyl phthalate co-treated with the compound co-treated with diisononyl phthalate co-treated with Dibutyl Phthalate co-treated with diisobutyl phthalate co-treated with butylbenzyl phthalate] affects the expression of FLCN mRNA (PMID 39150890)
- PPARA protein inhibits the reaction [the compound results in decreased expression of FMC1 mRNA] (PMID 19850644)
- [Tetrachlorodibenzodioxin co-treated with 2,4,5,2',4',5'-hexachlorobiphenyl co-treated with the compound co-treated with bisphenol A] results in increased expression of FMO2 mRNA (PMID 28433925)
- [Tetrachlorodibenzodioxin co-treated with 2,4,5,2',4',5'-hexachlorobiphenyl co-treated with the compound co-treated with bisphenol A] results in increased expression of FMO3 mRNA (PMID 28433925)
- [Tetrachlorodibenzodioxin co-treated with 2,4,5,2',4',5'-hexachlorobiphenyl co-treated with the compound co-treated with bisphenol A] results in increased expression of FMO5 mRNA (PMID 28433925)
- [Streptozocin co-treated with the compound] results in decreased expression of FNDC5 mRNA (PMID 31606821)

Compound: Diethylhexyl Phthalate (MeSH D004051)
